# CRACR2A
Organism: Homo sapiens
Identifier: Q9BSW2
Protein name: EF-hand calcium-binding domain-containing protein 4B

Regulation collected from pathway and interaction resources:
- AR (Androgen receptor) regulates transcription of CRACR2A [HTRIdb; PMID 20610535]
- Binding partners, no direction known: ATN1 [HPRD, SPIKE; PMID 16713569, 17145710]; TLE5 [HuRI, IntAct; PMID 25416956, 31515488]; TRIM29 [HPRD, SPIKE; PMID 16189514, 17145710]

Intercellular roles and location: ecm, intracellular, plasma membrane